Organism: Mus musculus
Assembly: Homodimer

Components:
- Usf2 (Upstream stimulatory factor 2, UniProt Q64705), 2 copies

Evidence: biological system reconstruction evidence based on orthology evidence used in manual assertion (ECO:0005544)

Complex: USF2 upstream stimulatory factor complex
Complex Portal accession: CPX-3084
Also called: USF2 major late transcription factor complex

Ubiquitous upstream stimulatory factor transcription factor that binds to a symmetrical DNA sequence (E-boxes) (5'-CACGTG-3') that is found in a variety of viral and cellular promoters.

Properties: Isoforms USF2a and USF2b can both participate in this complex.

Gene Ontology: RNA polymerase II regulatory region sequence-specific DNA binding (GO:0000977); regulation of transcription from RNA polymerase II promoter (GO:0006357); upstream stimulatory factor complex (GO:1990378); sequence-specific DNA binding RNA polymerase II transcription factor activity (GO:0000981)